Reaction: H+ + NADPH + O2 + ent-7alpha-Hydroxykaur-16-en-19-oic acid <-> 2 H2O + NADP+ + Gibberellin A12 aldehyde (SABIO-RK)